Regulator: GBX2 (gastrulation brain homeobox 2)
Species: Homo sapiens
Database: CollecTRI2
Regulator class: DNA-binding transcription factor
Content: signed links from curated resources and from text mining of abstracts (ExTRI2); counts in brackets are statements of an increase or a decrease

Activated targets (16):
- WNT2B (Wnt family member 2B): ExTRI2; PMID 15829521
- EEF1A1 (eukaryotic translation elongation factor 1 alpha 1): ExTRI2; PMID 23144817
- EN1 (engrailed homeobox 1): ExTRI2; PMID 11731459
- IL6 (interleukin 6): ExTRI2, TRRUST, CytReg (4 up, 3 down); PMID 10690529, 15772702
- MMP9 (matrix metallopeptidase 9): ExTRI2; PMID 30223390
- MAPK1 (mitogen-activated protein kinase 1): ExTRI2; PMID 31758726
- FGF8 (fibroblast growth factor 8): ExTRI2, GEREDB (9 up, 3 down); PMID 19603509, 15790971, 11731459, 11748135, 11231064, 16651541, 11291867, 12367504 and 1 more
- WNT1 (Wnt family member 1): ExTRI2, GEREDB, NTNU Curated (4 up, 2 down); PMID 15790971, 11124114, 11231064, 11731459
- MMP2 (matrix metallopeptidase 2): ExTRI2; PMID 30223390
- ITGA5 (integrin subunit alpha 5): ExTRI2 (3 up, 0 down); PMID 35672622
- CTNNB1 (catenin beta 1): ExTRI2; PMID 30223390
- DLX5 (distal-less homeobox 5): ExTRI2; PMID 15829521
- VEGFA (vascular endothelial growth factor A): ExTRI2; PMID 30223390
- KLF4 (KLF transcription factor 4): ExTRI2; PMID 28848051
- ROBO1 (roundabout guidance receptor 1): ExTRI2; PMID 33322598, 23144817, 23136391, 37577554
- NRP1 (neuropilin 1): ExTRI2; PMID 33322598

Repressed targets (9):
- FLOT1 (flotillin 1): ExTRI2; PMID 32618493
- GBX1 (gastrulation brain homeobox 1): ExTRI2 (0 up, 2 down); PMID 12799077, 32244588
- LHX9 (LIM homeobox 9): ExTRI2; PMID 23136391
- LMO3 (LIM domain only 3): ExTRI2; PMID 23136391
- OTX2 (orthodenticle homeobox 2): ExTRI2, GEREDB (0 up, 11 down); PMID 17060451, 16961590, 11124114, 22566684, 10490024, 12367504, 11748135, 15829521 and 1 more
- PAX2 (paired box 2): ExTRI2 (1 up, 1 down); PMID 11231064, 11731459
- ROBO2 (roundabout guidance receptor 2): ExTRI2; PMID 23136391, 37577554
- SIX1 (SIX homeobox 1): ExTRI2; PMID 24459893, 19736322
- SPRY1 (sprouty RTK signaling antagonist 1): ExTRI2 (1 up, 1 down); PMID 15790971

Targets with no sign in the literature, given a positive sign by the database's default rules (9):
- PAX3 (paired box 3): ExTRI2; PMID 19736322
- MSX1 (msh homeobox 1): ExTRI2; PMID 19736322
- SLIT3 (slit guidance ligand 3): ExTRI2; PMID 33322598
- EGR2 (early growth response 2): ExTRI2; PMID 33322598
- PCDH15 (protocadherin related 15): ExTRI2; PMID 23144817
- PDLIM5 (PDZ and LIM domain 5): ExTRI2; PMID 23136391
- NOTCH2 (notch receptor 2): ExTRI2; PMID 23144817
- USH2A (usherin): ExTRI2; PMID 23144817
- EEF1A2 (eukaryotic translation elongation factor 1 alpha 2): ExTRI2; PMID 23144817
